Pathway figure: Conceptual model illustrating the genetic architecture underlying key agronomic traits identified by GWAS in sweet potato
Paper: Sweet Potato Gene Clusters Control Anthocyanin Biosynthesis and Leaf Morphology. Dong An, et al. Plant Biotechnol J. 2026 Jul;24(7). PMC13278536, F8

Caption: Conceptual model illustrating the genetic architecture underlying key agronomic traits identified by GWAS in sweet potato. This model summarises the genetic framework controlling major phenotypic traits, including leaf colouration, tuberous root pigmentation and leaf shape, which show strong and consistent GWAS association signals. Fine mapping of these loci revealed that candidate genes are frequently organised into genomic clusters, including tandemly duplicated transcription factor genes (left), structural genes within the same metabolic pathway (right) and regulators within interconnected developmental or signalling networks (middle). Such genomic clustering likely facilitates coordinated regulation and contributes to the accumulation of significant association signals within discrete chromosomal regions. Moreover, differential expression of these candidate genes among sweet potato accessions is proposed to drive phenotypic variation, reflecting functional divergence and adaptive specialisation
